Equation: hexadecanoyl-CoA + 2 NADPH + 2 H(+) = hexadecan-1-ol + 2 NADP(+) + CoA
Left side:
- hexadecanoyl-CoA [palmitoyl-CoA(4−)]: CHEBI:57379; formula C37H62N7O17P3S, charge -4; SMILES CCCCCCCCCCCCCCCC(=O)SCCNC(=O)CCNC(=O)[C@H](O)C(C)(C)COP(=O)([O-])OP(=O)([O-])OC[C@H]1O[C@@H](n2cnc3c(N)ncnc32)[C@H](O)[C@@H]1OP(=O)([O-])[O-]
- 2 x NADPH [NADPH(4−)]: CHEBI:57783; formula C21H26N7O17P3, charge -4; SMILES NC(=O)C1=CN([C@@H]2O[C@H](COP(=O)([O-])OP(=O)([O-])OC[C@H]3O[C@@H](n4cnc5c(N)ncnc54)[C@H](OP(=O)([O-])[O-])[C@@H]3O)[C@@H](O)[C@H]2O)C=CC1
- 2 x H(+) [hydron]: CHEBI:15378; formula H, charge 1; SMILES [H+]
Right side:
- hexadecan-1-ol: CHEBI:16125; formula C16H34O, charge 0; SMILES CCCCCCCCCCCCCCCCO
- CoA [coenzyme A(4−)]: CHEBI:57287; formula C21H32N7O16P3S, charge -4; SMILES CC(C)(COP(=O)([O-])OP(=O)([O-])OC[C@H]1O[C@@H](n2cnc3c(N)ncnc32)[C@H](O)[C@@H]1OP(=O)([O-])[O-])[C@@H](O)C(=O)NCCC(=O)NCCS
- 2 x NADP(+) [NADP(3−)]: CHEBI:58349; formula C21H25N7O17P3, charge -3; SMILES NC(=O)c1ccc[n+]([C@@H]2O[C@H](COP(=O)([O-])OP(=O)([O-])OC[C@H]3O[C@@H](n4cnc5c(N)ncnc54)[C@H](OP(=O)([O-])[O-])[C@@H]3O)[C@@H](O)[C@H]2O)c1
Reaction SMILES (left to right): CCCCCCCCCCCCCCCC(=O)SCCNC(=O)CCNC(=O)[C@H](O)C(C)(C)COP(=O)([O-])OP(=O)([O-])OC[C@H]1O[C@@H](N2C=NC3=C2N=CN=C3N)[C@H](O)[C@@H]1OP(=O)([O-])[O-].NC(=O)C1=CN([C@@H]2O[C@H](COP(=O)([O-])OP(=O)([O-])OC[C@H]3O[C@@H](N4C=NC5=C4N=CN=C5N)[C@H](OP(=O)([O-])[O-])[C@@H]3O)[C@@H](O)[C@H]2O)C=CC1.NC(=O)C1=CN([C@@H]2O[C@H](COP(=O)([O-])OP(=O)([O-])OC[C@H]3O[C@@H](N4C=NC5=C4N=CN=C5N)[C@H](OP(=O)([O-])[O-])[C@@H]3O)[C@@H](O)[C@H]2O)C=CC1.[H+].[H+]>>CCCCCCCCCCCCCCCCO.NC(=O)C1=CC=C[N+]([C@@H]2O[C@H](COP(=O)([O-])OP(=O)([O-])OC[C@H]3O[C@@H](N4C=NC5=C4N=CN=C5N)[C@H](OP(=O)([O-])[O-])[C@@H]3O)[C@@H](O)[C@H]2O)=C1.NC(=O)C1=CC=C[N+]([C@@H]2O[C@H](COP(=O)([O-])OP(=O)([O-])OC[C@H]3O[C@@H](N4C=NC5=C4N=CN=C5N)[C@H](OP(=O)([O-])[O-])[C@@H]3O)[C@@H](O)[C@H]2O)=C1.CC(C)(COP(=O)([O-])OP(=O)([O-])OC[C@H]1O[C@@H](N2C=NC3=C2N=CN=C3N)[C@H](O)[C@@H]1OP(=O)([O-])[O-])[C@@H](O)C(=O)NCCC(=O)NCCS
Status: approved, chemically balanced.
Specific form of: a long-chain fatty acyl-CoA + 2 NADPH + 2 H(+) = a long-chain primary fatty alcohol + 2 NADP(+) + CoA (RHEA:52716)

Enzymes curated in Swiss-Prot (12 proteins, 9 organisms):
- Arabidopsis thaliana (Mouse-ear cress): FAR6 (B9TSP7; physiological direction left-to-right; experimental; PMID:22166367); FAR2 (Q08891; physiological direction left-to-right; experimental; PMID:27274541)
- Homo sapiens (Human): FAR1 (Q8WVX9; physiological direction left-to-right; experimental; PMID:15220348, PMID:20071337, PMID:35238077); FAR2 (Q96K12; physiological direction left-to-right; experimental; PMID:15220348)
- Mus musculus (Mouse): Far2 (Q7TNT2; physiological direction left-to-right; experimental; PMID:15220348); Far1 (Q922J9; physiological direction left-to-right; experimental; PMID:15220348)
- Bos taurus (Bovine): FAR2 (Q0P5J1; physiological direction left-to-right; by similarity)
- Drosophila melanogaster (Fruit fly): CG8303 (A1ZAI3; physiological direction left-to-right; by similarity)
- Gallus gallus (Chicken): FAR1 (Q5ZM72; physiological direction left-to-right; by similarity)
- Pongo abelii (Sumatran orangutan) (Pongo pygmaeus abelii): FAR1 (Q5R834; physiological direction left-to-right; by similarity)
- Rattus norvegicus (Rat): Far1 (Q66H50; physiological direction left-to-right; by similarity)
- Xenopus laevis (African clawed frog): far1 (Q7ZXF5; physiological direction left-to-right; by similarity)

Literature: PMID:15220348, PMID:20071337, PMID:35238077, PMID:27274541

Enzyme classification: EC 1.2.1.84, alcohol-forming fatty acyl-CoA reductase (NADPH)
Gene Ontology function: GO:0102965 alcohol-forming long-chain fatty acyl-CoA reductase (NADP+) activity
Cross-references: Reactome R-HSA-390425.4; Reactome R-HSA-390438.4; MetaCyc RXN-17743
Rhea entry RHEA:36315.
